CASTOR2: pathway-derived functional interactions
Reactome functional interaction network. Organism: Homo sapiens.

CASTOR2 acts on [activation] ATP6V0B, ATP6V0C, ATP6V0D1, ATP6V0D2, ATP6V0E1, ATP6V0E2, ATP6V1A, ATP6V1B1, ATP6V1B2, ATP6V1C1, ATP6V1C2, ATP6V1D, ATP6V1E1, ATP6V1E2, ATP6V1F, ATP6V1G1, ATP6V1G2, ATP6V1G3, ATP6V1H, LAMTOR1, LAMTOR2, LAMTOR3, LAMTOR4, LAMTOR5, MLST8, MTOR, RHEB, RPTOR, RRAGA, RRAGB, RRAGC, RRAGD, TCIRG1.
CASTOR2 is functionally linked, without direction, to [same complex, same reaction] CASTOR1.
CASTOR2 is functionally linked, without direction, to [same reaction] SAMTOR, SESN1, SESN2.
CASTOR2 is inhibited by (-) [inhibition, same complex] DEPDC5, ITFG2, KICS2, KPTN, MIOS, NPRL2, NPRL3, SEC13, SEH1L, SZT2, WDR24, WDR59.